8,9-epoxy-(5Z,11Z,14Z)-eicosatrienoate + reduced [NADPH--hemoprotein reductase] + O2 = 20-hydroxy-8,9-epoxy-(5Z,11Z,14Z)-eicosatrienoate + oxidized [NADPH--hemoprotein reductase] + H2O + H(+)
Rhea reaction RHEA:53572

Left side:
- 8,9-epoxy-(5Z,11Z,14Z)-eicosatrienoate [8,9-EET(1−)]: CHEBI:84025; formula C20H31O3, charge -1; SMILES CCCCC/C=C\C/C=C\CC1OC1C/C=C\CCCC(=O)[O-]
- reduced [NADPH--hemoprotein reductase]: GENERIC:11964; reactive part FMNH2 (CHEBI:57618)
- O2 [dioxygen]: CHEBI:15379; formula O2, charge 0; SMILES O=O
Right side:
- 20-hydroxy-8,9-epoxy-(5Z,11Z,14Z)-eicosatrienoate [8,9-epoxy-20-hydroxy-(5Z,11Z,14Z)-icosatrienoate]: CHEBI:137474; formula C20H31O4, charge -1; SMILES O=C([O-])CCC/C=C\CC1OC1C/C=C\C/C=C\CCCCCO
- oxidized [NADPH--hemoprotein reductase]: GENERIC:11965; reactive part FMN (CHEBI:58210)
- H2O [water]: CHEBI:15377; formula H2O, charge 0; SMILES O
- H(+) [hydron]: CHEBI:15378; formula H, charge 1; SMILES [H+]
Reaction SMILES (left to right): CCCCC/C=C\C/C=C\CC1OC1C/C=C\CCCC(=O)[O-].CC1=C(C)C=C2C(=C1)NC1=C(NC(=O)NC1=O)N2C[C@H](O)[C@H](O)[C@H](O)COP(=O)([O-])[O-].O=O>>O=C([O-])CCC/C=C\CC1OC1C/C=C\C/C=C\CCCCCO.CC1=C(C)C=C2C(=C1)/N=C1/C(=O)[N-]C(=O)N=C1N2C[C@H](O)[C@H](O)[C@H](O)COP(=O)([O-])[O-].[H]O[H].[H+]
Status: approved, chemically balanced.

Enzymes curated in Swiss-Prot (4 proteins, 3 organisms):
- Homo sapiens (Human): CYP4F2, Cytochrome P450 4F2 (P78329; physiological direction left-to-right; experimental; PMID:15145985); CYP4F3, Cytochrome P450 4F3 (Q08477; physiological direction left-to-right; experimental; PMID:15145985)
- Rattus norvegicus (Rat): Cyp4a10, Cytochrome P450 4A10 (P08516; physiological direction left-to-right; experimental; PMID:14742258)
- Mus musculus (Mouse): Cyp4a10, Cytochrome P450 4A10 (O88833; physiological direction left-to-right; by similarity)

Literature: PMID:14742258, PMID:15145985
